# N1a-N1b:*-C5a:C1c-C1c
KEGG reaction class RC00064 (atom-type changes at the reaction centre, the different atoms and the matched atoms)

Substrate-product pairs
Peptide / (5-L-Glutamyl)-peptide
Protein / L-Leucyl-protein
Protein / L-Arginyl-protein
L-Glutamate / Dihydrofolate
L-Glutamate / N-Acetyl-L-glutamate
L-Glutamate / Coenzyme F420
L-Glutamate / THF-polyglutamate
L-Glutamate / N-Long-chain-fatty-acyl-L-glutamate
L-Glutamate / 4-Hydroxyphenylacetylglutamic acid
L-Glutamate / N-Carbamyl-L-glutamate
L-Glutamate / (6R)-10-Formyltetrahydropteroyldiglutamate
L-Glutamate / 10-Formyltetrahydrofolylpolyglutamate
L-Glutamate / N-Succinyl-L-glutamate
L-Glutamate / THF-L-glutamate
L-Glutamate / N-Acetylaspartylglutamate
L-Glutamate / Tetrahydrosarcinapterin
L-Glutamate / Coenzyme F420-3
L-Glutamate / Coenzyme F420-1
L-Glutamate / beta-Citryl-L-glutamate
L-Glutamate / N-Acetylaspartylglutamylglutamate
L-Glutamate / LysW-L-glutamate
L-Glutamate / UDP-N-acetyl-alpha-D-muramoyl-L-alanyl-L-glutamate
L-Alanine / UDP-N-acetylmuramoyl-L-alanine
L-Alanine / N-Acetylmuramoyl-Ala
L-Alanine / N-Acetyldemethylphosphinothricin tripeptide
Amino acid / 5-L-Glutamyl amino acid
L-Lysine / beta-Alanyl-L-lysine
L-Lysine / UDP-N-acetylmuramoyl-L-alanyl-gamma-D-glutamyl-L-lysine
L-Lysine / LysW-gamma-L-lysine
L-Lysine / L-Alanyl-gamma-D-glutamyl-L-lysine
L-Aspartate / N-Carbamoyl-L-aspartate
L-Aspartate / N-Acetyl-L-aspartate
L-Aspartate / N-Acyl-L-aspartate
L-Aspartate / 1-(5'-Phosphoribosyl)-5-amino-4-(N-succinocarboxamide)-imidazole
L-Aspartate / [L-Asp(4-L-Arg)]n-L-Asp
L-Aspartate / (Indol-3-yl)acetyl-L-aspartate
Glutathione / Cys-Gly
L-Arginine / Kyotorphin
L-Arginine / N2-Succinyl-L-arginine
L-Arginine / beta-Alanyl-L-arginine
L-Arginine / [L-Asp(4-L-Arg)]n+1
L-Arginine / L-4-Hydroxyphenylglycyl-L-arginine
L-Glutamine / N-Acyl-L-glutamine
L-Glutamine / Phenylacetylglutamine
L-Ornithine / N-Acetylornithine
L-Ornithine / LysW-L-ornithine
L-Ornithine / Lyso-ornithine lipid
L-Phenylalanine / Angiotensin II
L-Phenylalanine / N-Acetyl-L-phenylalanine
L-Tyrosine / alpha-Tubulin
L-Cysteine / gamma-L-Glutamyl-L-cysteine
L-Cysteine / (R)-4'-Phosphopantothenoyl-L-cysteine
L-Cysteine / [Sulfur-carrier protein]-Gly-Gly-L-Cys
L-Leucine / N-Acetyl-L-leucine
L-Leucine / Dapdiamide C
D-Alanine / D-Alanyl-D-alanine
D-Alanine / gamma-L-Glutamyl-D-alanine
D-Alanine / UDPMurNAc(oyl-L-Ala-D-gamma-Glu-L-Lys-D-Ala-D-Ala)
D-Alanine / UDP-N-acetylmuramoyl-L-alanyl-D-glutamyl-6-carboxy-L-lysyl-D-alanyl-D-alanine
L-Histidine / Carnosine
L-Histidine / Homocarnosine
L-Histidine / N-Acetyl-L-histidine
L-Amino acid / N-Acyl-L-amino acid
L-Amino acid / (5-L-Glutamyl)-L-amino acid
L-Amino acid / N-Carbamoyl-L-amino acid
L-Amino acid / L-Aminoacyl-L-amino acid
L-Amino acid / L-Arginyl-L-amino acid
L-Amino acid / Jasmonoyl-L-amino acid
L-Valine / Dapdiamide A
L-Valine / N(beta)-Epoxysuccinamoyl-DAP-Val
L-Threonine / 7-Mercaptoheptanoylthreonine
L-Threonine / Tabtoxin
N-Acylsphingosine / Sphingosine
D-Glutamate / UDP-N-acetylmuramoyl-L-alanyl-D-glutamate
D-Glutamate / N-Acyl-D-glutamate
D-Glutamate / N-Acetyl-D-glutamate
L-Citrulline / N-Acetyl-L-citrulline
D-Aspartate / N-Acyl-D-aspartate
D-Amino acid / N-Acetyl-D-amino acid
D-Amino acid / N-Carbamoyl-D-amino acid
D-Amino acid / N-Acyl-D-amino acid
L-Isoleucine / Dapdiamide B
Allantoate / (S)-Ureidoglycine
D-Tryptophan / N-Acetyl-D-tryptophan
D-Tryptophan / N2-Malonyl-D-tryptophan
Sphingomyelin / Sphingosyl-phosphocholine
LL-2,6-Diaminoheptanedioate / N6-Acetyl-LL-2,6-diaminoheptanedioate
LL-2,6-Diaminoheptanedioate / N-Succinyl-LL-2,6-diaminoheptanedioate
meso-2,6-Diaminoheptanedioate / UDP-N-acetylmuramoyl-L-alanyl-gamma-D-glutamyl-meso-2,6-diaminopimelate
D-Serine / D-Alanyl-D-serine
Sphinganine / Dihydroceramide
L-2-Aminoadipate / LysW-gamma-L-alpha-aminoadipate
D-Alanyl-D-alanine / UDPMurNAc(oyl-L-Ala-D-gamma-Glu-L-Lys-D-Ala-D-Ala)
D-Alanyl-D-alanine / UDP-N-acetylmuramoyl-L-alanyl-D-glutamyl-6-carboxy-L-lysyl-D-alanyl-D-alanine
Aromatic amino acid / N-Acyl-aromatic-L-amino acid
N(pi)-Methyl-L-histidine / beta-Alanyl-N(pi)-methyl-L-histidine
L-Glutamate 5-semialdehyde / N-Acetyl-L-glutamate 5-semialdehyde
Cys-Gly / N-(4-Oxoglutaryl)-L-cysteinylglycine
Puromycin / N-Acetylpuromycin
Leukotriene C4 / Leukotriene D4
D-Phenylalanine / N-Acetyl-D-phenylalanine
R-S-Glutathione / R-S-Cysteinylglycine
(S)-2-Aminobutanoate / gamma-L-Glutamyl-L-2-aminobutyrate
Amino acid(Arg-) / beta-Alanyl-L-arginine
[Glu(-Cys)]n-Gly / [Glu(-Cys)]n+1-Gly
3-Cyano-L-alanine / gamma-Glutamyl-beta-cyanoalanine
D-Glutamyl-peptide / 5-D-Glutamyl-D-glutamyl-peptide
D-Glutamyl-peptide / 5-L-Glutamyl-D-glutamyl-peptide
L-2,4-Diaminobutanoate / N(alpha)-Acetyl-L-2,4-diaminobutyrate
Ribosomal-protein L-alanine / Ribosomal-protein N-acetyl-L-alanine
N6-Acetyl-N6-hydroxy-L-lysine / Aerobactin
N6-Acetyl-N6-hydroxy-L-lysine / N2-Citryl-N6-acetyl-N6-hydroxy-L-lysine
Alanyl-poly(glycerolphosphate) / D-Alanyl-alanyl-poly(glycerolphosphate)
L-Phosphinothricin / N-Acetylphosphinothricin
UDP-N-acetylmuramoyl-L-alanyl-gamma-D-glutamyl-meso-2,6-diaminopimelate / L-Alanyl-gamma-D-glutamyl-meso-2,6-diaminoheptanedioate
Aminoacyl-tRNA / Peptidyl-aminoacyl-tRNA
Se-Methyl-L-selenocysteine / gamma-Glutamyl-Se-methylselenocysteine
S-Substituted L-cysteine / S-Substituted N-acetyl-L-cysteine
Leukotriene E4 / Leukotriene F4
Bialaphos / N-Acetylbialaphos
Mycothiol / 1-O-[2-(L-Cysteinamido)-2-deoxy-alpha-D-glucopyranosyl]-1D-myo-inositol
N6,N6,O-Tridemethylpuromycin-5'-phosphate / N-Acetyl-N6,N6,O-tridemethylpuromycin-5'-phosphate
Paclitaxel / 3'-N-Debenzoyltaxol
Phytosphingosine / Phytoceramide
L-Arginyl-protein / L-Leucyl-L-arginyl-protein
Undecaprenyl-diphospho-N-acetylmuramoyl-(N-acetylglucosamine)-L-alanyl-gamma-D-glutamyl-L-lysyl-(L-alanyl-L-alanyl)-D-alanyl-D-alanine / Undecaprenyl-diphospho-N-acetylmuramoyl-(N-acetylglucosamine)-L-alanyl-gamma-D-glutamyl-L-lysyl-(L-alanyl)-D-alanyl-D-alanine
N-Acetyldemethylphosphinothricin / Demethylphosphinothricin
[L-Asp(4-L-Arg)]n+1 / L-Asp(4-L-Arg)
Tabtoxinine-beta-lactam / N1-Acetyl-tabtoxinine-beta-lactam
L-Anticapsin / Bacilysin
S-(Hercyn-2-yl)-L-cysteine S-oxide / gamma-L-Glutamyl-S-(hercyn-2-yl)-L-cysteine S-oxide
L-Leucyl-L-lysyl-protein / L-Lysyl-protein
L-Leucyl-L-glutamyl-protein / L-Glutamyl-protein
L-Leucyl-L-aspartyl-protein / L-Aspartyl-protein
(E)-1-(Glutathione-S-yl)-omega-(methylthio)alkylhydroximate / (E)-1-(L-Cysteinylglycine-S-yl)-N-hydroxy-omega-(methylsulfanyl)alkane-1-imine
S-[(E)-N-Hydroxy(indol-3-yl)acetimidoyl]-L-glutathione / (E)-1-(L-Cysteinylglycine-S-yl)-N-hydroxy-2-(1H-indol-3-yl)ethane-1-imine
S-[(Z)-N-Hydroxy(phenyl)acetimidoyl]-L-glutathione / (Z)-1-(L-Cysteinylglycine-S-yl)-N-hydroxy-2-phenylethane-1-imine
(Glutathione-S-yl)(1H-indol-3-yl)acetonitrile / (L-Cysteinylglycine-S-yl)(1H-indol-3-yl)acetonitrile
N5-Citryl-D-ornithine / Staphyloferrin A
L-Propargylglycine / gamma-L-Glutamyl-L-propargylglycine
L-gamma-Glutamyl-(3R)-L-beta-ethynylserine / L-beta-Ethynylserine
(2S,3S)-2-Acetamido-3-hydroxy-4-aminobutyrate / 4-Amino-L-allothreonine
S-Glutathione-thiohydroximate / S-Cysteinylglycine-thiohydroximate
(E)-1-(Glutathione-S-yl)-omega-(methylthio)butylhydroximate / (E)-1-(L-Cysteinylglycine-S-yl)-N-hydroxy-omega-(methylsulfanyl)butan-1-imine
(E)-1-(Glutathione-S-yl)-omega-(methylthio)pentylhydroximate / (E)-1-(L-Cysteinylglycine-S-yl)-N-hydroxy-omega-(methylsulfanyl)pentan-1-imine

Reactions
S-Glutathione-thiohydroximate + H2O <=> S-Cysteinylglycine-thiohydroximate + L-Glutamate (R13769)
D-Glutamate + Acetyl-CoA <=> N-Acetyl-D-glutamate + CoA (R13096)
Acyl-CoA + Sphinganine <=> CoA + Dihydroceramide (R06517)
ATP + L-Glutamate + L-Cysteine <=> ADP + Orthophosphate + gamma-L-Glutamyl-L-cysteine (R00894)
(2S,3S)-2-Acetamido-3-hydroxy-4-aminobutyrate + H2O <=> 4-Amino-L-allothreonine + Acetate (R13639)
Acyl-CoA + Sphingosine <=> CoA + N-Acylsphingosine (R01496)
L-Leucyl-tRNA + L-Lysyl-protein <=> tRNA(Leu) + L-Leucyl-L-lysyl-protein (R11443)
Coenzyme F420-0 + GTP + L-Glutamate <=> Coenzyme F420-1 + GDP + Orthophosphate (R09399)
Acetyl-CoA + L-Aspartate <=> CoA + N-Acetyl-L-aspartate (R00487)
UDP-N-acetylmuramoyl-L-alanyl-D-glutamyl-6-carboxy-L-lysyl-D-alanyl-D-alanine + H2O <=> UDP-N-acetylmuramoyl-L-alanyl-D-gamma-glutamyl-meso-2,6-diaminopimeloyl-D-alanine + D-Alanine (R08850)
N5-Citryl-D-ornithine + Citrate + ATP <=> Staphyloferrin A + AMP + Diphosphate (R12354)
N2-Citryl-N6-acetyl-N6-hydroxy-L-lysine + N6-Acetyl-N6-hydroxy-L-lysine + ATP <=> Aerobactin + AMP + Diphosphate (R10091)
Citrate + N6-Acetyl-N6-hydroxy-L-lysine + ATP <=> N2-Citryl-N6-acetyl-N6-hydroxy-L-lysine + AMP + Diphosphate (R10090)
L-Glutamate + Ammonia + CO2 <=> N-Carbamyl-L-glutamate + H2O (R00254)
N-Acetyl-L-glutamate <=> L-Glutamate (R13098)
THF-polyglutamate + (n-1) H2O <=> Tetrahydrofolate + (n-1) L-Glutamate (R04242)
Aminoacyl-tRNA + Peptidyl-tRNA <=> tRNA + Peptidyl-aminoacyl-tRNA (R04685)
N-Acetylaspartylglutamate + H2O <=> N-Acetyl-L-aspartate + L-Glutamate (R10687)
L-Leucyl-tRNA + Protein <=> tRNA(Leu) + L-Leucyl-protein (R03813)
N-Acyl-D-aspartate + H2O <=> Carboxylate + D-Aspartate (R02182)
ATP + Tetrahydrofolate + L-Glutamate <=> ADP + Orthophosphate + THF-L-glutamate (R00942)
2 ATP + N-Acetyl-L-aspartate + 2 L-Glutamate <=> 2 ADP + 2 Orthophosphate + N-Acetylaspartylglutamylglutamate (R10679)
(5-L-Glutamyl)-peptide + Taurine <=> Peptide + 5-L-Glutamyl-taurine (R01687)
ATP + 3-{[(2E)-4-Amino-4-oxobut-2-enoyl]amino}-L-alanine + L-Valine <=> ADP + Orthophosphate + Dapdiamide A (R10942)
(5-L-Glutamyl)-peptide + Se-Methyl-L-selenocysteine <=> Peptide + gamma-Glutamyl-Se-methylselenocysteine (R04935)
ATP + Detyrosinated alpha-tubulin + L-Tyrosine <=> alpha-Tubulin + ADP + Orthophosphate (R04730)
N-Acyl-aromatic-L-amino acid + H2O <=> Aromatic amino acid + Carboxylate (R10621)
Leukotriene E4 + L-Glutamate <=> Leukotriene F4 + H2O (R05207)
ATP + THF-polyglutamate(n) + L-Glutamate <=> ADP + Orthophosphate + THF-polyglutamate(n+1) (R04241)
ATP + 3-{[(2E)-4-Amino-4-oxobut-2-enoyl]amino}-L-alanine + L-Leucine <=> ADP + Orthophosphate + Dapdiamide C (R10944)
N(alpha)-Acetyl-L-2,4-diaminobutyrate + H2O <=> L-2,4-Diaminobutanoate + Acetate (R09801)
ATP + L-Glutamate + (S)-2-Aminobutanoate <=> ADP + Orthophosphate + gamma-L-Glutamyl-L-2-aminobutyrate (R10993)
ATP + N(pi)-Methyl-L-histidine + beta-Alanine <=> ADP + Orthophosphate + beta-Alanyl-N(pi)-methyl-L-histidine (R03286)
Succinyl-CoA + L-Arginine <=> CoA + N2-Succinyl-L-arginine (R00832)
Glutathione <=> Cys-Gly + 5-Oxoproline (R11861)
N-Acylsphingosine + H2O <=> Carboxylate + Sphingosine (R01493)
Coenzyme F420-1 + GTP + L-Glutamate <=> Coenzyme F420 + GDP + Orthophosphate (R09400)
R-S-Glutathione + H2O <=> R-S-Cysteinylglycine + L-Glutamate (R03916)
Acyl-CoA + Sphingosyl-phosphocholine <=> CoA + Sphingomyelin (R02543)
L-2-Aminoadipate + alpha-Aminoadipate carrier protein LysW + ATP <=> LysW-gamma-L-alpha-aminoadipate + ADP + Orthophosphate (R09775)
Acetyl-CoA + L-Glutamate 5-semialdehyde <=> CoA + N-Acetyl-L-glutamate 5-semialdehyde (R12085)
ATP + Coenzyme F420 + L-Glutamate <=> ADP + Coenzyme F420-3 + Orthophosphate (R09401)
Demethylphosphinothricin + Acetyl-CoA <=> N-Acetyldemethylphosphinothricin + CoA (R08871)
Acetyl-CoA + Tabtoxinine-beta-lactam <=> CoA + N1-Acetyl-tabtoxinine-beta-lactam (R10893)
L-Glutamate + 4-Hydroxyphenylacetyl-CoA <=> CoA + 4-Hydroxyphenylacetylglutamic acid (R04776)
N-Acyl-D-amino acid + H2O <=> Carboxylate + D-Amino acid (R02192)
D-Alanine + D-Serine + ATP <=> D-Alanyl-D-serine + ADP + Orthophosphate (R09595)
N-Acyl-L-amino acid + H2O <=> Carboxylate + L-Amino acid (R01263)
Angiotensin II + H2O <=> Angiotensin (1-7) + L-Phenylalanine (R09535)
LysW-L-ornithine + H2O <=> L-Ornithine + alpha-Aminoadipate carrier protein LysW (R10933)
LysW-gamma-L-lysine + H2O <=> L-Lysine + alpha-Aminoadipate carrier protein LysW (R09779)
ATP + UDP-N-acetylmuramate + L-Alanyl-gamma-D-glutamyl-meso-2,6-diaminoheptanedioate <=> ADP + Orthophosphate + UDP-N-acetylmuramoyl-L-alanyl-gamma-D-glutamyl-meso-2,6-diaminopimelate (R10901)
N-Acetyldemethylphosphinothricin + 2 L-Alanine + 3 ATP + H2O <=> N-Acetyldemethylphosphinothricin tripeptide + 3 AMP + 3 Diphosphate (R08872)
N-Acetyl-L-aspartate + H2O <=> Acetate + L-Aspartate (R00488)
N-Acetyl-L-citrulline + H2O <=> Acetate + L-Citrulline (R09107)
ATP + Tabtoxinine-beta-lactam + L-Threonine <=> ADP + Orthophosphate + Tabtoxin (R10892)
N-Acetylaspartylglutamylglutamate + H2O <=> N-Acetylaspartylglutamate + L-Glutamate (R10688)
ATP + N(beta)-Epoxysuccinamoyl-DAP + L-Valine <=> ADP + Orthophosphate + N(beta)-Epoxysuccinamoyl-DAP-Val (R10941)
Jasmonoyl-L-amino acid + H2O <=> (-)-Jasmonic acid + L-Amino acid (R11622)
ATP + 1-(5-Phospho-D-ribosyl)-5-amino-4-imidazolecarboxylate + L-Aspartate <=> ADP + Orthophosphate + 1-(5'-Phosphoribosyl)-5-amino-4-(N-succinocarboxamide)-imidazole (R04591)
ATP + D-4'-Phosphopantothenate + L-Cysteine <=> AMP + Diphosphate + (R)-4'-Phosphopantothenoyl-L-cysteine (R04230)
(5-L-Glutamyl)-L-amino acid <=> 5-Oxoproline + L-Amino acid (R03749)
7-Mercaptoheptanoic acid + L-Threonine + ATP <=> 7-Mercaptoheptanoylthreonine + ADP + Orthophosphate (R08323)
ATP + D-Alanine + Alanyl-poly(glycerolphosphate) <=> ADP + Orthophosphate + D-Alanyl-alanyl-poly(glycerolphosphate) (R04369)
ATP + L-Tyrosine + L-Arginine <=> AMP + Diphosphate + Kyotorphin (R00735)
Acetyl-CoA + D-Phenylalanine <=> CoA + N-Acetyl-D-phenylalanine (R03903)
5 ATP + 3 L-4-Hydroxyphenylglycine + L-Arginine + L-Serine + H2O <=> 5 AMP + 5 Diphosphate + Nocardicin G + L-4-Hydroxyphenylglycyl-L-arginine (R10880)
L-Alanyl-tRNA + Undecaprenyl-diphospho-N-acetylmuramoyl-(N-acetylglucosamine)-L-alanyl-gamma-D-glutamyl-L-lysyl-(L-alanyl)-D-alanyl-D-alanine <=> tRNA(Ala) + Undecaprenyl-diphospho-N-acetylmuramoyl-(N-acetylglucosamine)-L-alanyl-gamma-D-glutamyl-L-lysyl-(L-alanyl-L-alanyl)-D-alanyl-D-alanine (R08780)
3-Cyano-L-alanine + L-Glutamate <=> gamma-Glutamyl-beta-cyanoalanine + H2O (R03970)
Allantoate + H2O <=> (S)-Ureidoglycine + Ammonia + CO2 (R02423)
N-Acyl-L-aspartate + H2O <=> Carboxylate + L-Aspartate (R00546)
beta-Alanyl-L-lysine + H2O <=> beta-Alanine + L-Lysine (R00911)
N-Acyl-D-glutamate + H2O <=> Carboxylate + D-Glutamate (R01581)
ATP + 10-Formyltetrahydrofolate + L-Glutamate <=> ADP + Orthophosphate + (6R)-10-Formyltetrahydropteroyldiglutamate (R01654)
N6-Acetyl-LL-2,6-diaminoheptanedioate + H2O <=> Acetate + LL-2,6-Diaminoheptanedioate (R02733)
ATP + Dihydropteroate + L-Glutamate <=> ADP + Orthophosphate + Dihydrofolate (R02237)
(5-L-Glutamyl)-peptide + Amino acid <=> Peptide + 5-L-Glutamyl amino acid (R04159)
ATP + L-Lysine + beta-Alanine <=> ADP + Orthophosphate + beta-Alanyl-L-lysine (R00910)
N-Succinyl-L-glutamate + H2O <=> L-Glutamate + Succinate (R00411)
Leukotriene C4 + Amino acid <=> Leukotriene D4 + 5-L-Glutamyl amino acid (R03867)
L-Leucyl-tRNA + L-Arginyl-protein <=> tRNA(Leu) + L-Leucyl-L-arginyl-protein (R11444)
L-Leucyl-tRNA + L-Glutamyl-protein <=> tRNA(Leu) + L-Leucyl-L-glutamyl-protein (R11547)
L-Alanyl-gamma-D-glutamyl-L-lysine + H2O <=> L-Alanyl-D-glutamate + L-Lysine (R11190)
3'-N-Debenzoyltaxol + Benzoyl-CoA <=> Paclitaxel + CoA (R08171)
[L-Asp(4-L-Arg)]n+1(n) + H2O <=> [L-Asp(4-L-Arg)]n(n-1) + L-Asp(4-L-Arg) (R09722)
L-gamma-Glutamyl-(3R)-L-beta-ethynylserine + H2O <=> L-beta-Ethynylserine + L-Glutamate (R12412)
Acetyl-CoA + L-Glutamate <=> CoA + N-Acetyl-L-glutamate (R00259)
Carbamoyl phosphate + L-Aspartate <=> Orthophosphate + N-Carbamoyl-L-aspartate (R01397)
ATP + UDP-N-acetylmuramoyl-L-alanyl-gamma-D-glutamyl-L-lysine + D-Alanyl-D-alanine <=> ADP + Orthophosphate + UDPMurNAc(oyl-L-Ala-D-gamma-Glu-L-Lys-D-Ala-D-Ala) (R04573)
Glutathione + L-Amino acid <=> Cys-Gly + (5-L-Glutamyl)-L-amino acid (R01262)
beta-Alanyl-N(pi)-methyl-L-histidine + H2O <=> beta-Alanine + N(pi)-Methyl-L-histidine (R03288)
Carnosine + H2O <=> beta-Alanine + L-Histidine (R01166)
gamma-L-Glutamyl-L-cysteine <=> 5-Oxoproline + L-Cysteine (R02743)
ATP + UDP-N-acetylmuramate + L-Alanine <=> ADP + Orthophosphate + UDP-N-acetylmuramoyl-L-alanine (R03193)
ATP + (-)-Jasmonic acid + L-Amino acid <=> AMP + Diphosphate + Jasmonoyl-L-amino acid (R11950)
ATP + L-Arginine + L-Amino acid <=> ADP + Orthophosphate + L-Arginyl-L-amino acid (R11085)
N-Carbamoyl-L-amino acid + H2O <=> L-Amino acid + Ammonia + CO2 (R05782)
ATP + L-Histidine + 4-Aminobutanoate <=> ADP + Orthophosphate + Homocarnosine (R01991)
CTP + D-4'-Phosphopantothenate + L-Cysteine <=> CMP + Diphosphate + (R)-4'-Phosphopantothenoyl-L-cysteine (R04231)
L-Glutamate + alpha-Aminoadipate carrier protein LysW + ATP <=> LysW-L-glutamate + ADP + Orthophosphate (R10929)
Glutathione + [Glu(-Cys)]n-Gly <=> Glycine + [Glu(-Cys)]n+1-Gly (R03956)
Homocarnosine + H2O <=> 4-Aminobutanoate + L-Histidine (R01992)
Glutathione + H2O <=> Cys-Gly + L-Glutamate (R00494)
Acetyl-CoA + S-Substituted L-cysteine <=> CoA + S-Substituted N-acetyl-L-cysteine (R04950)
Acetyl-CoA + L-Leucine <=> CoA + N-Acetyl-L-leucine (R01089)
N-Acetylornithine + H2O <=> Acetate + L-Ornithine (R00669)
S-[(E)-N-Hydroxy(indol-3-yl)acetimidoyl]-L-glutathione + H2O <=> (E)-1-(L-Cysteinylglycine-S-yl)-N-hydroxy-2-(1H-indol-3-yl)ethane-1-imine + L-Glutamate (R11793)
S-[(Z)-N-Hydroxy(phenyl)acetimidoyl]-L-glutathione + H2O <=> (Z)-1-(L-Cysteinylglycine-S-yl)-N-hydroxy-2-phenylethane-1-imine + L-Glutamate (R11795)
N-Acetylmuramoyl-Ala + H2O <=> N-Acetylmuramate + L-Alanine (R04112)
N-(4-Oxoglutaryl)-L-cysteinylglycine + H2O <=> 2-Oxoglutarate + Cys-Gly (R12024)
L-Arginyl-tRNA(Arg) + Protein <=> tRNA(Arg) + L-Arginyl-protein (R03862)
(E)-1-(Glutathione-S-yl)-omega-(methylthio)alkylhydroximate + H2O <=> (E)-1-(L-Cysteinylglycine-S-yl)-N-hydroxy-omega-(methylsulfanyl)alkane-1-imine + L-Glutamate (R11792)
N-Long-chain-fatty-acyl-L-glutamate + H2O <=> Long-chain carboxylate + L-Glutamate (R02040)
N-Acylsphingosine + H2O <=> Fatty acid + Sphingosine (R01494)
[Sulfur-carrier protein]-Gly-Gly-L-Cys + H2O <=> L-Cysteine + Sulfur-carrier protein (R11524)
N-Acetylpuromycin + H2O <=> Puromycin + Acetate (R05677)
Allantoate + Orthophosphate <=> (S)-Ureidoglycine + Carbamoyl phosphate (R12703)
N-Acetylbialaphos + H2O <=> Bialaphos + Acetate (R08876)
N-Acetylphosphinothricin + H2O <=> L-Phosphinothricin + Acetate (R08874)
Phytoceramide + H2O <=> Fatty acid + Phytosphingosine (R06528)
Leukotriene C4 + H2O <=> Leukotriene D4 + L-Glutamate (R09875)
C26-CoA + Phytosphingosine <=> CoA + Phytoceramide (R06527)
N-Carbamoyl-D-amino acid + H2O <=> D-Amino acid + Ammonia + CO2 (R02190)
S-Substituted N-acetyl-L-cysteine + H2O <=> S-Substituted L-cysteine + Acetate (R10553)
1-O-[2-(L-Cysteinamido)-2-deoxy-alpha-D-glucopyranosyl]-1D-myo-inositol + Acetyl-CoA <=> Mycothiol + CoA (R09622)
beta-Alanyl-L-arginine + H2O <=> beta-Alanine + Amino acid(Arg-) (R03935)
Acetyl-CoA + D-Tryptophan <=> CoA + N-Acetyl-D-tryptophan (R02481)
Acetyl-CoA + Ribosomal-protein L-alanine <=> CoA + Ribosomal-protein N-acetyl-L-alanine (R04316)
Acetyl-CoA + L-Phenylalanine <=> CoA + N-Acetyl-L-phenylalanine (R00693)
Acetyl-CoA + L-Phosphinothricin <=> CoA + N-Acetylphosphinothricin (R08938)
UDPMurNAc(oyl-L-Ala-D-gamma-Glu-L-Lys-D-Ala-D-Ala) + H2O <=> UDP-N-acetylmuramoyl-L-alanyl-D-glutamyl-L-lysyl-D-alanine + D-Alanine (R04611)
L-Ornithine + (3R)-3-Hydroxyacyl-[acyl-carrier protein] <=> Lyso-ornithine lipid + Acyl-carrier protein (R11801)
Acetyl-CoA + D-Amino acid <=> CoA + N-Acetyl-D-amino acid (R02191)
Tabtoxin + H2O <=> Tabtoxinine-beta-lactam + L-Threonine (R10891)
N-Carbamoyl-L-aspartate + H2O <=> L-Aspartate + CO2 + Ammonia (R00484)
L-Glutamine + D-Glutamyl-peptide <=> Ammonia + 5-L-Glutamyl-D-glutamyl-peptide (R04011)
Malonyl-CoA + D-Tryptophan <=> CoA + N2-Malonyl-D-tryptophan (R02482)
N-Acyl-L-glutamine + H2O <=> L-Glutamine + Carboxylate (R12478)
D-Alanine + L-Glutamine <=> Ammonia + gamma-L-Glutamyl-D-alanine (R01149)
Acyl-CoA + L-Glutamine <=> CoA + N-Acyl-L-glutamine (R00577)
ATP + [L-Asp(4-L-Arg)]n-L-Asp + L-Arginine <=> ADP + Orthophosphate + [L-Asp(4-L-Arg)]n+1 (R09593)
Acetyl-CoA + L-Histidine <=> CoA + N-Acetyl-L-histidine (R01160)
ATP + UDP-N-acetylmuramoyl-L-alanyl-gamma-D-glutamyl-meso-2,6-diaminopimelate + D-Alanyl-D-alanine <=> ADP + Orthophosphate + UDP-N-acetylmuramoyl-L-alanyl-D-glutamyl-6-carboxy-L-lysyl-D-alanyl-D-alanine (R04617)
ATP + UDP-N-acetylmuramoyl-L-alanyl-D-glutamate + meso-2,6-Diaminoheptanedioate <=> ADP + Orthophosphate + UDP-N-acetylmuramoyl-L-alanyl-gamma-D-glutamyl-meso-2,6-diaminopimelate (R02788)
ATP + N-Acetyl-L-aspartate + L-Glutamate <=> ADP + Orthophosphate + N-Acetylaspartylglutamate (R10678)
ATP + UDP-N-acetylmuramoyl-L-alanyl-D-glutamate + L-Lysine <=> ADP + Orthophosphate + UDP-N-acetylmuramoyl-L-alanyl-gamma-D-glutamyl-L-lysine (R02786)
ATP + N-Acetylaspartylglutamate + L-Glutamate <=> ADP + Orthophosphate + N-Acetylaspartylglutamylglutamate (R10693)
N6,N6,O-Tridemethylpuromycin-5'-phosphate + Acetyl-CoA <=> N-Acetyl-N6,N6,O-tridemethylpuromycin-5'-phosphate + CoA (R05672)
ATP + UDP-N-acetylmuramoyl-L-alanine + L-Glutamate <=> ADP + Orthophosphate + UDP-N-acetyl-alpha-D-muramoyl-L-alanyl-L-glutamate (R12272)
L-Anticapsin + L-Alanine + ATP <=> Bacilysin + Orthophosphate + ADP (R11064)
ATP + 5,6,7,8-Tetrahydromethanopterin + L-Glutamate <=> ADP + Orthophosphate + Tetrahydrosarcinapterin (R09594)
n-1 ATP + (6R)-10-Formyltetrahydropteroyldiglutamate + n-1 L-Glutamate <=> n-1 ADP + n-1 Orthophosphate + 10-Formyltetrahydrofolylpolyglutamate (R05197)
ATP + L-Histidine + beta-Alanine <=> ADP + Orthophosphate + Carnosine (R01164)
ATP + L-Arginine + beta-Alanine <=> ADP + Orthophosphate + beta-Alanyl-L-arginine (R00912)
ATP + [L-Asp(4-L-Arg)]n + L-Aspartate <=> ADP + Orthophosphate + [L-Asp(4-L-Arg)]n-L-Asp (R09592)
ATP + L-Amino acid + L-Amino acid <=> ADP + Orthophosphate + L-Aminoacyl-L-amino acid (R07642)
ATP + 2 D-Alanine <=> ADP + Orthophosphate + D-Alanyl-D-alanine (R01150)
ATP + 3-{[(2E)-4-Amino-4-oxobut-2-enoyl]amino}-L-alanine + L-Isoleucine <=> ADP + Orthophosphate + Dapdiamide B (R10943)
Dihydroceramide + H2O <=> Fatty acid + Sphinganine (R06518)
Phenylacetyl-CoA + L-Glutamine <=> CoA + Phenylacetylglutamine (R02576)
ATP + Citrate + L-Glutamate <=> ADP + Orthophosphate + beta-Citryl-L-glutamate (R10677)
(Glutathione-S-yl)(1H-indol-3-yl)acetonitrile + H2O <=> (L-Cysteinylglycine-S-yl)(1H-indol-3-yl)acetonitrile + L-Glutamate (R11794)
N-Succinyl-LL-2,6-diaminoheptanedioate + H2O <=> Succinate + LL-2,6-Diaminoheptanedioate (R02734)
(Indol-3-yl)acetyl-L-aspartate + H2O <=> Indole-3-acetate + L-Aspartate (R12513)
D-Alanyl-D-alanine + H2O <=> 2 D-Alanine (R07651)
D-Glutamine + D-Glutamyl-peptide <=> Ammonia + 5-D-Glutamyl-D-glutamyl-peptide (R04012)
ATP + UDP-N-acetylmuramoyl-L-alanine + D-Glutamate <=> ADP + Orthophosphate + UDP-N-acetylmuramoyl-L-alanyl-D-glutamate (R02783)
L-Leucyl-tRNA + L-Aspartyl-protein <=> tRNA(Leu) + L-Leucyl-L-aspartyl-protein (R11548)
N-Acetylornithine + L-Glutamate <=> L-Ornithine + N-Acetyl-L-glutamate (R02282)
L-Propargylglycine + L-Glutamate <=> gamma-L-Glutamyl-L-propargylglycine (R12410)
gamma-L-Glutamyl-S-(hercyn-2-yl)-L-cysteine S-oxide + H2O <=> S-(Hercyn-2-yl)-L-cysteine S-oxide + L-Glutamate (R11021)

Pathways
Arginine biosynthesis (rn00220)
Purine metabolism (rn00230)
Alanine, aspartate and glutamate metabolism (rn00250)
Glycine, serine and threonine metabolism (rn00260)
Monobactam biosynthesis (rn00261)
Cysteine and methionine metabolism (rn00270)
Lysine biosynthesis (rn00300)
Arginine and proline metabolism (rn00330)
Histidine metabolism (rn00340)
Phenylalanine metabolism (rn00360)
beta-Alanine metabolism (rn00410)
Phosphonate and phosphinate metabolism (rn00440)
Cyanoamino acid metabolism (rn00460)
D-Amino acid metabolism (rn00470)
Glutathione metabolism (rn00480)
Peptidoglycan biosynthesis (rn00550)
Arachidonic acid metabolism (rn00590)
Sphingolipid metabolism (rn00600)
Pantothenate and CoA biosynthesis (rn00770)
Diterpenoid biosynthesis (rn00904)
Glucosinolate metabolism (rn00966)
Biosynthesis of various siderophores (rn00975)
Biosynthesis of various other secondary metabolites (rn00997)
Biosynthesis of various antibiotics (rn00998)
Metabolic pathways (rn01100)
Biosynthesis of secondary metabolites (rn01110)
Microbial metabolism in diverse environments (rn01120)
2-Oxocarboxylic acid metabolism (rn01210)
Biosynthesis of amino acids (rn01230)
Biosynthesis of cofactors (rn01240)

Orthologs
aspartate carbamoyltransferase [EC:2.1.3.2] (K00608)
aspartate carbamoyltransferase catalytic subunit [EC:2.1.3.2] (K00609)
aspartate carbamoyltransferase regulatory subunit (K00610)
amino-acid N-acetyltransferase [EC:2.3.1.1] (K00618)
amino-acid N-acetyltransferase [EC:2.3.1.1] (K00619)
glutamate N-acetyltransferase / amino-acid N-acetyltransferase [EC:2.3.1.35 2.3.1.1] (K00620)
arginine N-succinyltransferase [EC:2.3.1.109] (K00673)
gamma-glutamyltranspeptidase / glutathione hydrolase [EC:2.3.2.2 3.4.19.13] (K00681)
gamma-glutamylcyclotransferase [EC:4.3.2.9] (K00682)
leucyl/phenylalanyl-tRNA---protein transferase [EC:2.3.2.6] (K00684)
arginyl-tRNA---protein transferase [EC:2.3.2.8] (K00685)
gamma-glutamyl hydrolase [EC:3.4.19.9] (K01307)
aspartoacylase [EC:3.5.1.15] (K01437)
acetylornithine deacetylase [EC:3.5.1.16] (K01438)
succinyl-diaminopimelate desuccinylase [EC:3.5.1.18] (K01439)
alkaline ceramidase [EC:3.5.1.23] (K01441)
peptidoglycan recognition protein (K01446)
N-acetylmuramoyl-L-alanine amidase [EC:3.5.1.28] (K01447)
N-acetylmuramoyl-L-alanine amidase [EC:3.5.1.28] (K01448)
cell wall hydrolase (K01449)
phosphoribosylaminoimidazole carboxylase / phosphoribosylaminoimidazole-succinocarboxamide synthase [EC:4.1.1.21 6.3.2.6] (K01587)
Alr-MurF fusion protein [EC:5.1.1.1 6.3.2.10] (K01798)
glutamate---cysteine ligase [EC:6.3.2.2] (K01919)
D-alanine-D-alanine ligase [EC:6.3.2.4] (K01921)
phosphopantothenate---cysteine ligase (ATP) [EC:6.3.2.51] (K01922)
phosphoribosylaminoimidazole-succinocarboxamide synthase [EC:6.3.2.6] (K01923)
UDP-N-acetylmuramate--alanine ligase [EC:6.3.2.8] (K01924)
UDP-N-acetylmuramoylalanine--D-glutamate ligase [EC:6.3.2.9] (K01925)
UDP-N-acetylmuramoyl-L-alanyl-D-glutamate--2,6-diaminopimelate ligase [EC:6.3.2.13] (K01928)
UDP-N-acetylmuramoyl-tripeptide--D-alanyl-D-alanine ligase [EC:6.3.2.10] (K01929)
folylpolyglutamate synthase [EC:6.3.2.17] (K01930)
allantoate deiminase [EC:3.5.3.9] (K02083)
phosphinothricin acetyltransferase [EC:2.3.1.183] (K03823)
L-phenylalanine/L-methionine N-acetyltransferase [EC:2.3.1.53 2.3.1.-] (K03825)
N2-citryl-N6-acetyl-N6-hydroxylysine synthase [EC:6.3.2.38] (K03894)
aerobactin synthase [EC:6.3.2.39] (K03895)
very-long-chain ceramide synthase [EC:2.3.1.297] (K04709)
sphingoid base N-stearoyltransferase [EC:2.3.1.299] (K04710)
dihydroceramidase [EC:3.5.1.-] (K04711)
UDP-N-acetylmuramoyl-L-alanyl-D-glutamate-L-lysine ligase [EC:6.3.2.7] (K05362)
MbtH protein (K05375)
succinylglutamate desuccinylase [EC:3.5.1.96] (K05526)
beta-Ala-His dipeptidase [EC:3.4.13.20] (K05604)
N-acetyldiaminopimelate deacetylase [EC:3.5.1.47] (K05823)
[lysine-biosynthesis-protein LysW]---L-2-aminoadipate ligase [EC:6.3.2.43] (K05827)
[amino group carrier protein]-lysine/ornithine hydrolase [EC:3.5.1.130 3.5.1.132] (K05831)
phytoceramidase [EC:3.5.1.-] (K05848)
N-acyl-D-amino-acid deacylase [EC:3.5.1.81] (K06015)
glutamate---cysteine ligase / carboxylate-amine ligase [EC:6.3.2.2 6.3.-.-] (K06048)
gamma-glutamyl hercynylcysteine S-oxide hydrolase [EC:3.5.1.118] (K07008)
glutathione-specific gamma-glutamylcyclotransferase [EC:4.3.2.7] (K07232)
cytosolic nonspecific dipeptidase [EC:3.4.13.18] (K08660)
N-acetylglutamate synthase [EC:2.3.1.1] (K11067)
glutamate---cysteine ligase catalytic subunit [EC:6.3.2.2] (K11204)
glutamate---cysteine ligase regulatory subunit (K11205)
deaminated glutathione amidase [EC:3.5.1.128] (K11206)
carbamoyl-phosphate synthase / aspartate carbamoyltransferase / dihydroorotase [EC:6.3.5.5 2.1.3.2 3.5.2.3] (K11540)
carbamoyl-phosphate synthase / aspartate carbamoyltransferase [EC:6.3.5.5 2.1.3.2] (K11541)
dihydrofolate synthase / folylpolyglutamate synthase [EC:6.3.2.12 6.3.2.17] (K11754)
coenzyme F420-0:L-glutamate ligase / coenzyme F420-1:gamma-L-glutamate ligase [EC:6.3.2.31 6.3.2.34] (K12234)
acid ceramidase [EC:3.5.1.23] (K12348)
neutral ceramidase [EC:3.5.1.23] (K12349)
alanine adding enzyme [EC:2.3.2.-] (K12554)
puromycin N-acetyltransferase [EC:2.3.-.-] (K12632)
N-acetylpuromycin N-acetylhydrolase (K12636)
phosphinothricin tripeptide synthetase PhsA (K12911)
phosphinothricin tripeptide synthetase phsB [EC:6.2.1.67] (K12912)
phosphinothricin tripeptide synthetase PhsC (K12913)
phosphinothricin tripeptide acetyl hydrolase (K12915)
L-alanine-L-anticapsin ligase [EC:6.3.2.49] (K13037)
phosphopantothenoylcysteine decarboxylase / phosphopantothenate---cysteine ligase [EC:4.1.1.36 6.3.2.5] (K13038)
cyanophycinase [EC:3.4.15.6] (K13282)
fusion protein PurCD [EC:6.3.2.6 6.3.4.13] (K13713)
jasmonic acid-amino synthetase [EC:6.3.2.52] (K14506)
glutamate carboxypeptidase II (folate hydrolase 1) [EC:3.4.17.21] (K14592)
aminoacylase [EC:3.5.1.14] (K14677)
argininosuccinate lyase / amino-acid N-acetyltransferase [EC:4.3.2.1 2.3.1.1] (K14681)
amino-acid N-acetyltransferase [EC:2.3.1.1] (K14682)
carnosine synthase [EC:6.3.2.11] (K14755)
gamma-F420-2:alpha-L-glutamate ligase [EC:6.3.2.32] (K14940)
tetrahydromethanopterin:alpha-L-glutamate ligase [EC:6.3.2.33] (K15740)
N2-acetyl-L-2,4-diaminobutanoate deacetylase [EC:3.5.1.125] (K15784)
MurE/MurF fusion protein [EC:6.3.2.13 6.3.2.10] (K15792)
aspartate N-acetyltransferase [EC:2.3.1.17] (K18309)
beta-citrylglutamate/N-acetylaspartylglutamate synthase [EC:6.3.1.17 6.3.2.41] (K18310)
N-acetylaspartylglutamate/N-acetylaspartylglutamylglutamate synthase [EC:6.3.2.41 6.3.2.42] (K18311)
gamma-glutamyltranspeptidase / glutathione hydrolase / leukotriene-C4 hydrolase [EC:2.3.2.2 3.4.19.13 3.4.19.14] (K18592)
D-amino-acid N-acetyltransferase [EC:2.3.1.36] (K18852)
nocardicin nonribosomal peptide synthetase NocA (K19102)
nocardicin nonribosomal peptide synthetase NocB (K19103)
putative tabtoxin peptidase [EC:3.4.-.-] (K19111)
L-Amino acid ligase [EC:6.3.2.-] (K19112)
acetyltransferase [EC:2.3.1.-] (K19113)
glutamate---[amino group carrier protein] ligase [EC:6.3.2.60] (K19412)
dihydrofolate synthase [EC:6.3.2.12] (K20457)
N-acetyltransferase 8 [EC:2.3.1.80 2.3.1.-] (K20838)
[CysO sulfur-carrier protein]-S-L-cysteine hydrolase [EC:3.13.1.6] (K21140)
arginyl-tRNA---protein transferase [EC:2.3.2.8] (K21419)
leucyl-tRNA---protein transferase [EC:2.3.2.29] (K21420)
jasmonoyl-L-amino acid hydrolase [EC:3.5.1.127] (K21604)
phosphopantothenate---cysteine ligase (CTP) [EC:6.3.2.5] (K21977)
dihydrofolate synthase / folylpolyglutamate synthase [EC:6.3.2.12 6.3.2.17] (K22099)
dapdiamide synthase [EC:6.3.2.47] (K22114)
L-ornithine Nalpha-acyltransferase [EC:2.3.2.30] (K22310)
glucosinolate gamma-glutamyl hydrolase [EC:3.4.19.16] (K22314)
N-acetylglutamate synthase [EC:2.3.1.1] (K22476)
N-acetylglutamate synthase [EC:2.3.1.1] (K22477)
bifunctional N-acetylglutamate synthase/kinase [EC:2.3.1.1 2.7.2.8] (K22478)
gamma-glutamylcyclotransferase, plant [EC:4.3.2.9] (K22596)
L-glutamate-5-semialdehyde N-acetyltransferase [EC:2.3.1.271] (K22842)
UDP-N-acetylmuramoyl-L-alanine---L-glutamate ligase [EC:6.3.2.53] (K23169)
staphyloferrin A synthase [EC:6.3.2.57] (K23447)
L-propargylglycine--L-glutamate ligase [EC:6.3.2.-] (K23672)
sphingoid base N-palmitoyltransferase [EC:2.3.1.291] (K23727)
dihydrofolate synthase / dihydropteroate synthase [EC:6.3.2.12 2.5.1.15] (K24102)
very-long-chain ceramide synthase [EC:2.3.1.297] (K24621)
very-long-chain ceramide synthase / ultra-long-chain ceramide synthase [EC:2.3.1.297 2.3.1.298] (K24622)
ureidoglycine carbamoyltransferase [EC:2.1.3.16] (K24871)
dehydro coenzyme F420 reductase / coenzyme F420-0:L-glutamate ligase / coenzyme F420-1:gamma-L-glutamate ligase [EC:1.3.8.17 6.3.2.31 6.3.2.34] (K24998)
alpha-aminoadipate-LysW ligase/glutamate-LysW ligase [EC:6.3.2.43 6.3.2.60] (K25032)
D-glutamate N-acetyltransferase [EC:2.3.1.312] (K26272)
3'-N-debenzoyltaxol N-benzoyltransferase [EC:2.3.1.321] (K27850)
very-long-chain ceramide synthase [EC:2.3.1.297] (K28194)
ceramide synthase [EC:2.3.1.291] (K28195)
glutamate---cysteine ligase / glutathione synthase [EC:6.3.2.2 6.3.2.3] (K28983)
